RHEA:38451: sulfide dehydrogenase

Enzyme classification: EC 1.8.1.19, sulfide dehydrogenase
Equation: n sulfur + hydrogen sulfide + NADP(+) = (n+1) sulfur + NADPH
Left side:
- n x sulfur [sulfur atom]: CHEBI:26833; formula S, charge 0; SMILES [S]
- hydrogen sulfide [hydrosulfide]: CHEBI:29919; formula HS, charge -1; SMILES [SH-]
- NADP(+) [NADP(3−)]: CHEBI:58349; formula C21H25N7O17P3, charge -3; SMILES NC(=O)c1ccc[n+]([C@@H]2O[C@H](COP(=O)([O-])OP(=O)([O-])OC[C@H]3O[C@@H](n4cnc5c(N)ncnc54)[C@H](OP(=O)([O-])[O-])[C@@H]3O)[C@@H](O)[C@H]2O)c1
Right side:
- n+1 x sulfur [sulfur atom]: CHEBI:26833; formula S, charge 0; SMILES [S]
- NADPH [NADPH(4−)]: CHEBI:57783; formula C21H26N7O17P3, charge -4; SMILES NC(=O)C1=CN([C@@H]2O[C@H](COP(=O)([O-])OP(=O)([O-])OC[C@H]3O[C@@H](n4cnc5c(N)ncnc54)[C@H](OP(=O)([O-])[O-])[C@@H]3O)[C@@H](O)[C@H]2O)C=CC1
Reaction SMILES (left to right): S.S.S.S.S.[H][S-].NC(=O)C1=CC=C[N+]([C@@H]2O[C@H](COP(=O)([O-])OP(=O)([O-])OC[C@H]3O[C@@H](N4C=NC5=C4N=CN=C5N)[C@H](OP(=O)([O-])[O-])[C@@H]3O)[C@@H](O)[C@H]2O)=C1>>S.S.S.S.S.S.NC(=O)C1=CN([C@@H]2O[C@H](COP(=O)([O-])OP(=O)([O-])OC[C@H]3O[C@@H](N4C=NC5=C4N=CN=C5N)[C@H](OP(=O)([O-])[O-])[C@@H]3O)[C@@H](O)[C@H]2O)C=CC1
Status: approved, chemically balanced.
Cross-references: KEGG R10512; MetaCyc RXN-14694
Comment: Published in: "Ferredoxin:NADP oxidoreductase from Pyrococcus furiosus." Ma K., Adams M.W. Methods Enzymol. 334:40-45(2001)

Enzymes curated in Swiss-Prot (2 proteins, 1 organisms):
- Pyrococcus furiosus (strain ATCC 43587 / DSM 3638 / JCM 8422 / Vc1): sudB, Sulfide dehydrogenase subunit beta (Q8U194; experimental; PMID:7961401); sudA, Sulfide dehydrogenase subunit alpha (Q8U195; experimental; PMID:7961401)

Literature: PMID:10968624, PMID:7961401
